# Chromatine_condensation
Type: phenotype
Organism: Homo sapiens
Identifier: SIGNOR-PH21

Curated causal relations that act on it:
- ACIN1 (Apoptotic chromatin condensation inducer in the nucleus) up-regulates Chromatine_condensation (phenotype) (indirect).
  Evidence (PMID 10490026; Homo sapiens; Cleaved by CASP3): Acinus induces apoptotic chromatin condensation after cleavage by caspase-3 without inducing dna fragmentation.
- CASP3 (Caspase-3) up-regulates Chromatine_condensation (phenotype) (indirect).
  Evidence (PMID 10200555; Homo sapiens, brain): Caspase-3 is required for blebbing, chromatin condensation and dna fragmentation
- CENP-A nucleosome (complex: H2AC4, H2BC11, CENPA, H4C1) up-regulates Chromatine_condensation (phenotype) (indirect).
  Evidence (PMID 20566683; Homo sapiens, HeLa cell): Centromeres contain specialized nucleosomes in which histone H3 is replaced by the histone variant centromere protein A (CENP-A). CENP-A nucleosomes are thought to act as an epigenetic mark that specifies centromere identity.
- CERF (complex: SMARCA2, CECR2) up-regulates Chromatine_condensation (phenotype) (indirect).
  Evidence (PMID 15640247; Homo sapiens, central nervous system): CERF is an ATP-dependent chromatin remodeler. CERF comprises CECR2 and the ATP-dependent chromatin remodeler SNF2L, a mammalian ISWI ortholog expressed predominantly in the central nervous system. CERF is capable of remodeling chromatin in vitro and displays an ATP hydrolyzing activity that is stimulated by nucleosomes.
- Caspase 3 complex (complex: CASP3) up-regulates Chromatine_condensation (phenotype) (indirect).
  Evidence (PMID 10200555; Homo sapiens, brain): Caspase-3 is required for blebbing, chromatin condensation and dna fragmentation
- CoREST-HDAC complex (complex: KDM1A, ZNF217, HDAC1, HDAC2, RCOR1) up-regulates Chromatine_condensation (phenotype) (indirect).
  Evidence (PMID 32101746; Homo sapiens): The CoREST complex is one of seven families of class I histone deacetylase complexes that have specialized physiological functions but are all thought to act as repressors of gene expression. CoREST is unique within these complexes in that it removes both acetyl and methyl modifications through the activity of its demethylase (LSD1) and deacetylase (HDAC1) enzymes.
- Condensin I (complex: SMC2, NCAPH, NCAPD2, NCAPG, SMC4) up-regulates Chromatine_condensation (phenotype) (indirect).
  Evidence (PMID 32445620; Homo sapiens): Human Condensin I and II Drive Extensive ATP-Dependent Compaction of Nucleosome-Bound DNA. the combined actions of both condensins contribute to formation of a nested-loop architecture necessary to achieve the highest level of chromosome compaction.
- Condensin II (complex: SMC2, NCAPD3, NCAPH2, NCAPG2, SMC4) up-regulates Chromatine_condensation (phenotype) (indirect).
  Evidence (PMID 32445620; Homo sapiens): Human Condensin I and II Drive Extensive ATP-Dependent Compaction of Nucleosome-Bound DNA. the combined actions of both condensins contribute to formation of a nested-loop architecture necessary to achieve the highest level of chromosome compaction.
- HDLBP (Vigilin) up-regulates Chromatine_condensation (phenotype) (indirect).
  Evidence (PMID 33941620; Homo sapiens): Vigilin (Vgl1) is essential for heterochromatin formation, chromosome segregation, and mRNA stability and is associated with autism spectrum disorders and cancer: vigilin, for example, can suppress proto-oncogene c-fms expression in breast cancer.
- MBD2/NuRD complex (complex: MTA2, RBBP4, CHD3, MTA1, HDAC1, CHD4, RBBP7, GATAD2A, GATAD2B, HDAC2, MTA3, MBD2) up-regulates Chromatine_condensation (phenotype) (indirect).
  Evidence (PMID 27098840; Homo sapiens): The NuRD complex is a multi-protein transcriptional corepressor that couples histone deacetylase and ATP-dependent chromatin remodelling activities.In humans, an assembly of proteins called the NuRD complex makes chromatin more compact by removing acetyl groups from nucleosomes.
- MBD3/NuRD complex (complex: MTA2, MBD3, RBBP4, CHD3, MTA1, HDAC1, CHD4, RBBP7, GATAD2A, GATAD2B, HDAC2, MTA3) up-regulates Chromatine_condensation (phenotype) (indirect).
  Evidence (PMID 27098840; Homo sapiens): The NuRD complex is a multi-protein transcriptional corepressor that couples histone deacetylase and ATP-dependent chromatin remodelling activities.In humans, an assembly of proteins called the NuRD complex makes chromatin more compact by removing acetyl groups from nucleosomes.
- MBD5 (Methyl-CpG-binding domain protein 5) up-regulates Chromatine_condensation (phenotype) (indirect).
  Evidence (PMID 20700456; Homo sapiens): The human proteins MBD5 and MBD6 associate with heterochromatin but they do not bind methylated DNA.Our data suggest that MBD5 and MBD6 are unlikely to be methyl-binding proteins, yet they may contribute to the formation or function of heterochromatin. One isoform of MBD5 is highly expressed in oocytes, which suggests a possible role in epigenetic reprogramming after fertilization.
- MTHFR (Methylenetetrahydrofolate reductase (NADPH)) up-regulates Chromatine_condensation (phenotype) (indirect).
  Evidence (PMID 24769206; Homo sapiens, HeLa cell): MTHFR promotes heterochromatin maintenance at the centromeric region.
- Nucleosome_H2A.Z.1 variant (complex: H2BC11, H2AZ1, H4C1, H3C1) up-regulates Chromatine_condensation (phenotype) (indirect).
  Evidence (PMID 24311584; Homo sapiens): In the nucleosome, two of each of the histones H2A, H2B, H3 and H4 form the histone octamer and about 145–147 base pairs of DNA are wrapped around it . The histone H2A.Z variant is widely conserved among eukaryotes. Two isoforms, H2A.Z.1 and H2A.Z.2, have been identified in vertebrates and may have distinct functions in cell growth and gene expression.
- Nucleosome_H2A.Z.2 variant (complex: H2BC11, H4C1, H3C1, H2AZ2) up-regulates Chromatine_condensation (phenotype) (indirect).
  Evidence (PMID 24311584; Homo sapiens): In the nucleosome, two of each of the histones H2A, H2B, H3 and H4 form the histone octamer and about 145–147 base pairs of DNA are wrapped around it . The histone H2A.Z variant is widely conserved among eukaryotes. Two isoforms, H2A.Z.1 and H2A.Z.2, have been identified in vertebrates and may have distinct functions in cell growth and gene expression.
- Nucleosome_H3.1 variant (complex: H2AC4, H2BC11, H4C1, H3C1, Histone H2A) up-regulates Chromatine_condensation (phenotype) (indirect).
  Evidence (PMID 21812398; Homo sapiens): The elemental repeating unit of chromatin is the nucleosome core particle (NCP), which consists of 146 base pairs of DNA wrapped in 1.65 left-handed superhelical turns around the histone octamer. The histone octamer comprises two each of the core histones, H2A, H2B, H3 and H4, which form two H2A/H2B dimers and an H3/H4 tetramer, respectively, in the NCP.
- Nucleosome_H3.1t variant (complex: H2AC4, H2BC11, H4C1, H3-4) up-regulates Chromatine_condensation (phenotype) (indirect).
  Evidence (PMID 20498094; Homo sapiens): A histone H3 variant, H3T, is highly expressed in the testis, suggesting that it may play an important role in the chromatin reorganization required for meiosis and/or spermatogenesis. In the present study, we found that the nucleosome containing human H3T is significantly unstable both in vitro and in vivo, as compared to the conventional nucleosome containing H3.1.
- Nucleosome_H3.3 variant (complex: H2AC4, H2BC11, H4C1, H3-3A) up-regulates Chromatine_condensation (phenotype) (indirect).
  Evidence (PMID 15776021; Homo sapiens): Variant histone H3.3 is incorporated into nucleosomes by a mechanism that does not require DNA replication and has also been implicated as a potential mediator of epigenetic memory of active transcriptional states.
- ZMIZ1 (Zinc finger MIZ domain-containing protein 1) up-regulates Chromatine_condensation (phenotype) (indirect).
  Evidence (PMID 26522984; Mus musculus, T-cell lymphoma cell): Our data suggest that Zmiz1 and Notch1 cooperatively recruit each other to chromatin through direct interaction via the TPR resulting in a slight increase in activating histone marks and decrease of repressive histone marks.
- HMGN1 (Non-histone chromosomal protein HMG-14) down-regulates Chromatine_condensation (phenotype) (indirect).
  Evidence (PMID 12213813; in vitro): In vitro, binding of HMGN1 proteins to the nucleosomes reduces chromatin compaction and promotes overall accessibility to the nucleosomes
- SAGA complex (complex: ATXN7, SUPT3H, TADA3, TAF5L, SUPT7L, TAF10, ATXN7L3, TAF1A, TAF12, TAF9, TAF2, TAF8, TADA2B, SUPT20H, KAT2A, KAT2B, TADA1, SGF29, ENY2, USP22, TRRAP, TAF6L) down-regulates Chromatine_condensation (phenotype) (indirect).
  Evidence (PMID 15970593; Homo sapiens): Transcription initiation is a major regulatory step in eukaryotic gene expression. Co-activators establish transcriptionally competent promoter architectures and chromatin signatures to allow the formation of the pre-initiation complex (PIC), comprising RNA polymerase II (Pol II) and general transcription factors (GTFs). this observation appears remarkably prevalent for chromatin-modifying and remodeling complexes. Here, we use the modular organization of the evolutionary conserved Spt-Ada-Gcn5 acetyltransferase (SAGA) complex as a paradigm to illustrate how co-activators share and combine a relatively limited set of functional tools.